# CHAF1A
Organism: Homo sapiens
Identifier: Q13111
Protein name: Chromatin assembly factor 1 subunit A

Regulation collected from pathway and interaction resources:
- PCNA (DNA sliding clamp PCNA) acts on CHAF1A [BioGRID, HINT, HPRD, IntAct, SPIKE; PMID 10648606, 19822659, 15805117, 16826239, 21209461, 26496610, 17145710]
- ATM (Serine-protein kinase ATM) acts on CHAF1A [SPIKE; PMID 17525332]
- BLM (RecQ-like DNA helicase BLM) activates (majority of sources) or inhibits CHAF1A [HPRD, Lit-BM-17, SPIKE, Wang; PMID 15143166]
- TRIM28 (Transcription intermediary factor 1-beta) acts on CHAF1A [HPRD, PhosphoPoint; PMID 10938122]
- Signalling regulators without a cited paper, each inhibits CHAF1A: BTG1, BTG2 [Wang]
- Binding partners, no direction known: ASF1A [HINT, HPRD, SPIKE; PMID 11897662, 19498464]; ASF1B [HINT, HPRD, IntAct, SPIKE; PMID 11897662, 17353931, 19498464, 33961781, 21179005, 17145710]; CBX1 [HINT, HPRD, SPIKE; PMID 19880879, 35271311, 10549285]; CBX5 [HINT, HPRD, IntAct, SPIKE; PMID 10938122, 19498464, 19880879, 20562864, 21209461, 10549285]; CDK2 [HPRD, SPIKE; PMID 16826239]; CHAF1A [BioGRID, HINT, HPRD, Lit-BM-17; PMID 11296234, 16826239, 37616371]; CHAF1B [BioGRID, HINT, HPRD, IntAct, Wang; PMID 9614144, 19498464, 33961781, 37616371]; DBF4 [HPRD, SPIKE; PMID 16826239]; FYN [DOMINO, SPIKE; PMID 17474147]; H3-3B [HINT, IntAct; PMID 23075851, 33961781]; H3C3 [BioGRID, HINT, HPRD; PMID 22228774, 17081972, 19410545, 19498464, 26167883, 29568061, 37616371, 15664198]; MBD1 [HINT, HPRD, Lit-BM-17, SPIKE; PMID 12697822, 15327775, 17066076, 16713569]; NCK1 [DOMINO, SPIKE; PMID 17474147]; PIK3R1 [DOMINO, HINT, Lit-BM-17, SPIKE; PMID 17474147, 26496610]; PLCG1 [DOMINO, InnateDB, SPIKE; PMID 17474147]; SUMO2 [HINT, Lit-BM-17; PMID 19919826, 32786267]; YWHAE [HINT, IntAct, SPIKE; PMID 35271311, 20936779]; YWHAG [SPIKE; PMID 20936779]; YWHAZ [HINT, Lit-BM-17, SPIKE; PMID 35271311, 20936779, 21209461]

Intercellular roles and location: intracellular